Reaction: L-sorbosone 2,6-lactone (MNXM12066) = 1-dehydro-L-sorbose (MNXM7489)
Mass and charge balanced.
Compounds:
- L-sorbosone 2,6-lactone (MNXM12066; metacycM:CPD-9056), C6H10O6, charge 0, SMILES O=CC1(O)OCC(O)C(O)C1O
- 1-dehydro-L-sorbose (MNXM7489; chebi:48657), C6H10O6, charge 0, SMILES O=CC(=O)[C@@H](O)[C@H](O)[C@@H](O)CO

The same reaction in each source database:
- MetaCyc: L-sorbosone => L-sorbosone 2,6-lactone
- ModelSEED: L-Sorbosone = L-sorbosone 2,6-lactone

Names: RXN-8779.c

Source identifiers: MetaCyc RXN-8779, ModelSEED rxn25141
MetaNetX MNXR122477
